Reaction: Sulfide + Decylubiquinone <-> Sulfur + Decylubiquinol (SABIO-RK)

Thiobacillus ferrooxidans: sulfide:quinone reductase (EC 1.8.5.4), AFE_1792 (B7JBP8). Source: Crystal structure of sulfide:quinone oxidoreductase from Acidithiobacillus ferrooxidans: insights into sulfidotrophic respiration and detoxification (PMID 20303979).
  Sulfide + Decylubiquinone => Decylubiquinol + Sulfur; cofactor FAD; recombinant; concentration(Decylubiquinone) 0 to 5e-05 M, concentration(Sulfide) 0.0001 M, concentration(unknown compound) 5e-07 M, Km(Decylubiquinone) 2.2e-05 M
  Decylubiquinone + Sulfide => Decylubiquinol + Sulfur; cofactor FAD; recombinant; Km(Sulfide) 2.8e-06 M, concentration(Decylubiquinol) 5e-05 M, concentration(Sulfide) 0 to 0.0001 M, concentration(unknown compound) 5e-07 M